Diquat: biotransformation pathway (enviPath, EAWAG-SOIL)

Under aerobic conditions, diquat showed only very slow degradation. The half-life was between 600 and 6000 days. The only known minor metabolite was SYN-546442. The metabolite levels in all soil types were below 5%. The mineralization to CO2 remained low.